MNXR178553: glucosyltransferase

Reaction: hederagenin = 3-glc-ara, 28-glc hederagenin
Not balanced or not checked.
Compounds:
- hederagenin (MNXM105510; chebi:140466), C30H47O4, charge -1, SMILES CC1(C)CC[C@]2(C(=O)[O-])CC[C@]3(C)C(=CC[C@@H]4[C@@]5(C)CC[C@H](O)[C@@](C)(CO)[C@@H]5CC[C@]43C)[C@@H]2C1
- 3-glc-ara, 28-glc hederagenin (MNXM484199; seedM:cpd28850)
EC numbers: 2.4.-.-

The same reaction in each source database:
- ModelSEED rxn28833 (glucosyltransferase; RXN2GG-5558.c): (3-beta,4-alpha)-3,23-Dihydroxyolean-12-en-28-oic acid = 3-glc-ara, 28-glc hederagenin
